Relations of Homo sapiens ZNF818P in Comparative Toxicogenomics Database, through Pathway Commons

ZNF818P is affected by 17beta-estradiol [PMID 31614463]; avobenzone [PMID 31016361]; methylmercury chloride [PMID 28001369]; trichostatin A [PMID 24935251]; valproic acid [PMID 24935251].